Reaction: H2O + Nicotinamide <-> NH3 + Nicotinate (SABIO-RK)
Pathways: Biosynthesis of cofactors; Metabolic pathways; Nicotinate and Nicotinamide metabolism; Nitrogen metabolism
KEGG Reaction: R01268